7-Cyano-7-deazainosine-5'-monophosphate
KEGG compound C23250

[Properties]
* Formula: C12H13N4O8P
* Exact mass: 372.0471
* Mol weight: 372.23

[Pathways]
* Biosynthesis of various antibiotics (map00998)

[Cross-references]
* PubChem: 533483038
